Pathway figure: Component-target-pathway-disease network
Paper: Protection against COVID-19 injury by qingfei paidu decoction via anti-viral, anti-inflammatory activity and metabolic programming. Jian Chen, et al. Biomed Pharmacother. 2020 Sep;129:110281-110281. PMC7247521, F6
Text mining of the figure suggests these Homo sapiens genes: CKB, GAMT, MTTP, CKMT1A, RARB, CKM, PGR, DRD2, PTGER2, APOA2, CKMT2, RARA, SOAT2, AN, ME1, IL13, PPARD, TNF, TES, VDR, RXRB, FADS2, RIC1, PIGR, POR, REN, NDN, DES, CNR2

Caption: The component-target-pathway-disease network. Purple polygons: PubChem ID of QFPD compounds; blue pentagrams: QFPD targets; yellow circles: KEGG pathway; red square: Therapeutic Target Database (TTD) disease term, green square: Online Mendelian Inheritance in Man (OMIN) disease term. A: MXSG, B: SGMH, C: WLS, D: XCH, E: Others. (For interpretation of the references to colour in this figure legend, the reader is referred to the web version of this article.)
